8,12-Diethyl-3-vinylbacteriochlorophyllide d
KEGG compound C21427

[Properties]
- Formula: C34H34MgN4O3
- Exact mass: 570.2481
- Mol weight: 570.96

[Reactions]
- 8-Ethyl-12-methyl-3-vinylbacteriochlorophyllide d + S-Adenosyl-L-methionine <=> 8,12-Diethyl-3-vinylbacteriochlorophyllide d + S-Adenosyl-L-homocysteine (R11507, EC 2.1.1.331)
- 8,12-Diethyl-3-vinylbacteriochlorophyllide d + S-Adenosyl-L-methionine <=> 12-Ethyl-8-propyl-3-vinylbacteriochlorophyllide d + S-Adenosyl-L-homocysteine (R11508, EC 2.1.1.332)
- 8,12-Diethyl-3-vinylbacteriochlorophyllide d + H2O <=> 8,12-Diethylbacteriochlorophyllide d (R11511, EC 4.2.1.169)

[Pathways]
- Porphyrin metabolism (map00860)
- Biosynthesis of secondary metabolites (map01110)

[Cross-references]
- PubChem: 329728050
